MNXR164982: reaction in the MetaNetX namespace

Reaction: a [histone H3]-L-lysine-79 + formaldehyde + CO2 + succinate = a [histone H3] N6-methyl-L-lysine-79 + 2-oxoglutarate + O2
Mass and charge balanced.
EC numbers: 1.14.11

The same reaction in each source database:
- MetaCyc RXN-20638: a [histone H3] N6-methyl-L-lysine-79 + 2-oxoglutarate + dioxygen => a [histone H3]-L-lysine-79 + formaldehyde + succinate + CO2
